Pathway figure: Proposed mechanism for formation of Hb monoadducts and cross-links derived from the S-oxidase and Beta-lyase metabolic pathways of DCVC
Paper: Globin Monoadducts and Cross-Links Provide Evidence for the Presence of S-(1,2-Dichlorovinyl)-L-cysteine Sulfoxide, Chlorothioketene, and 2-Chlorothionoacetyl Chloride in the Circulation in Rats Administered S-(1,2-Dichlorovinyl)-L-cysteine. Nella Barshteyn, et al. Chem Res Toxicol. ;22(9):1629-1638. PMC2749881, F1
Candidate Mus musculus genes, from OCR of the figure and alias matching: hb, ci, Fmo3, gs, Gs

Caption: Proposed mechanism for formation of Hb monoadducts and cross-links derived from the S-oxidase and β-lyase metabolic pathways of DCVC. For S-oxidase pathway, globin monoadduct formation includes DCVCS, DCVCS-GSH, NA-DCVCS, and NA-DCVCS-GSH and globin cross-link formation involves DCVCS and NA-DCVCS as cross-linkers. For β-lyase pathway, globin monoadduct and cross-link formation involves sulfur- and oxygen (formed upon hydrolysis)-containing reactive intermediates. aMonoadducts (types 2 and 4) can also arise by initial conjugation with GSH followed by Hb. Hb is used here to describe general types of adducted globins without specification of which globin chain is involved.
